USP28 (Homo sapiens): relations recorded in Comparative Toxicogenomics Database
Gene-to-gene relations here were derived automatically, often by joining two papers through a shared chemical. They need not mean that one gene acts on the other.

USP28 changes the state of MYC [PMID 16901786, 17873522, 20046830].
USP28 has its expression controlled by EPAS1 [PMID 20046830]; HIF1A [PMID 20046830]; NOG [PMID 27188386].
USP28 has its state changed by CXCL8 [PMID 25435355, 28238931]; HSPA1A [PMID 25435355, 31730894].
USP28 is affected by FR900359 [PMID 37730182]; Lactic Acid [PMID 30851411]; N-benzyloxycarbonyl-L-leucyl-L-leucyl-L-leucinal [PMID 20046830]; aristolochic acid A [PMID 33212167]; belinostat [PMID 26272509, 27188386]; benzo[a]pyrene [PMID 25435355, 27901495, 30157460]; bisphenol A [PMID 31601247]; butanal [PMID 26079696]; cadmium dichloride [PMID 26472689]; caffeine [PMID 35688186]; dioxygen [PMID 20046830]; dorsomorphin [PMID 27188386]; entinostat [PMID 26272509, 27188386]; formaldehyde [PMID 23649840]; fulvestrant [PMID 31601247]; ivermectin [PMID 32959892]; leflunomide [PMID 28988120]; mercury dibromide [PMID 26272509, 27188386]; methylmercury chloride [PMID 28001369]; nickel atom [PMID 23195993]; nickel sulfate [PMID 20046830]; p-chloromercuribenzoic acid [PMID 26272509, 27188386]; panobinostat [PMID 26272509, 27188386]; phenylmercury acetate [PMID 26272509, 27188386]; potassium chromate [PMID 22714537].
USP28 is affected by trichostatin A [PMID 24935251, 26272509, 27188386]; triclosan [PMID 30510588]; valproic acid [PMID 23179753, 24383497, 24935251, 26272509, 27188386, 28001369 and 1 more]; vorinostat [PMID 27188386].